TUT4: pathway-derived functional interactions
Reactome functional interaction network. Organism: Homo sapiens.

TUT4 acts on [catalysis] EIF4A1, EIF4A2, EIF4A3, EIF4B, EIF4E, EIF4G1, PABPC1, PAIP1.